Metabolic pathway of urea cycle in the liver mitochondria
Amino Acid Metabolism in Liver Mitochondria: From Homeostasis to Disease. Ranya Erdal, et al. Metabolites. 2025 Jul;15(7). PMC12300550, F1

Metabolic pathway of urea cycle in the liver mitochondria. The sources of ammonia in the mitochondria include free ammonia and ammonia generated through the catabolism of glutamine and glutamate via the enzymes GLS2 and GDH, respectively. Glutamate is transported into the mitochondria through the mitochondrial carriers SLC25A22 and Citrin. GDH is activated by ADP and leucine, while it is inhibited by GTP. The α-ketoglutarate produced from the GDH reaction enters the TCA cycle. CPS1 catalyzes the formation of carbamoyl phosphate from bicarbonate and ammonia, a reaction that is activated by NAG. NAG is synthesized by the enzyme NAGS and is regulated by the amino acid arginine. OTC facilitates the conversion of ornithine and carbamoyl phosphate into citrulline. Additionally, the SLC25A15 (or its paralog SLC25A2) transporter (ORNT1) exchanges citrulline and ornithine to maintain the continuity of the urea cycle. Final reaction of urea cycle is catalyzed by ARG1 hydrolyzing arginine into ornithine and urea. OMM: Outer mitochondrial membrane; IMM: Inner mitochondrial membrane; NAG: N-acetylglutamate; NAGS: N-acetylglutamate Synthase; Leu: Leucine; ADP: Adenosine diphosphate; GDH: Glutamate Dehydrogenase, GTP: Guanosine triphosphate; TCA: tricarboxylic acid; CPS1: Carbamoyl Phosphate Synthetase 1; OTC: Ornithine transcarbamylase; GDH: Glutamate Dehydrogenase, GLS2: Glutaminase 2, ARG1: Arginase 1; ARG2: Arginase 2; ASS: Argininosuccinate synthase; ASL: Argininosuccinate lyase

Text mining of the figure suggests these Homo sapiens genes: GLS2, SLC25A22, NAGS, CPS1, OTC, ARG2, SLC25A15, SLC25A2, ARG1, ASL
